Organism: Homo sapiens

Regulation collected from pathway and interaction resources:
- DHH (Desert hedgehog protein) acts on [this complex] [CellChatDB; PMID 25701396]
- IHH (Indian hedgehog protein) acts on [this complex] [CellChatDB; PMID 25701396]
- SHH (Sonic hedgehog protein) acts on [this complex] [CellChatDB; PMID 25701396]
- Signalling regulators without a cited paper, each activates [this complex]: BOC, CDON, GAS1, LRP2 [CellChatDB-cofactors]
- Signalling regulators without a cited paper, each inhibits [this complex]: HHIP [CellChatDB-cofactors]

Intercellular roles and location: adhesion, cell adhesion, cell surface, extracellular, intracellular, plasma membrane, plasma membrane transmembrane, receptor, transmembrane

Target: PTCH1+SMO
Identifier: complex of Q13635_Q99835